D-myo-Inositol 1,2,4,5,6-pentakisphosphate
KEGG compound C04563
Also called: 1D-myo-Inositol 1,2,4,5,6-pentakisphosphate; myo-Inositol 1,2,4,5,6-pentakisphosphate; Inositol 1,2,4,5,6-pentakisphosphate

[Properties]
* Formula: C6H17O21P5
* Exact mass: 579.8950
* Mol weight: 580.06

[Reactions]
* Phytic acid + H2O <=> D-myo-Inositol 1,2,4,5,6-pentakisphosphate + Orthophosphate (R03371, EC 3.1.3.62, 3.1.3.8)
* D-myo-Inositol 1,2,4,5,6-pentakisphosphate + H2O <=> 1D-myo-Inositol 1,2,5,6-tetrakisphosphate + Orthophosphate (R13243, EC 3.1.3.62)

[Pathways]
* Inositol phosphate metabolism (map00562)
* Metabolic pathways (map01100)

[Cross-references]
* CAS: 20298-95-7
* PubChem: 7166
* ChEBI: 16507
* PDB-CCD: ZNZ[PDBj]
* J-GLOBAL: J608.454K
